SynGO synapse annotation of Mrtfb
Organism: Rattus norvegicus
Type: Gene Ontology causal activity model
Rationale: Figure 5: shRNA knockdown of MKL1 (gene MRTFA) or MKL2 (gene MRTFB) in cultured cortical neurons resulted in a significant decrease in mushroom shaped dendritic spines (confocal imaging & morphology classification). The density of dendritic spines was not significantly affected. Figure 6: Double-knockout of MKL1 and MKL2 resulted in a more severe synapse maturation phenotype (stronger decrease in mushroom shaped synapses) and minor, but not statistically significant, reduction in spine density.. Experimental description: Results, Figure 3 legend: "Detection of endogenous MKL1 and MKL2 protein in subcellular fractions of rat brains." antibody: "Generation of antibodies against MKL1 or MKL2 was as follows. The C-terminal regions of mouse MKL1 (333 amino acid residues) and mouse MKL2 (333 amino acid residues) proteins were bacterially expressed as maltose-binding protein (MBP) fusion proteins and purified using amylose-resin (New England Biolabs, Ipswich, MA, USA). MBP-MKL1 or MBP-MKL2 fusion proteins were conjugated with Freund's adjuvant and subcutaneously injected into guinea pigs five times at 2-week intervals. After sera were incubated with MBP to eliminate immunoglobulins against MBP, specific antibodies were further affinity-purified using MBP-MKL1 or MBP-MKL2 fusion proteins coupled to CNBr-activated Sepharose 4B (GE Healthcare)." shRNA from ref PMID:20709749 ; "The myc-tagged mouse MKL2 construct (Myc-MKL2) was generated as follows. Plasmid mKIAA1243 (carrying the MKL2 gene), provided by the KAZUSA DNA Institute (Chiba, Japan), was used as a template for site-directed mutagenesis with primer pairs (sense: 5'-GCAGGCTGTCGAATGAGATCTCATCGATAGCTCCAAG-3'; antisense: 5'-CTTGGAGCTATCGATGAGATCTCATTCGACAGCCTGC-3') to create a BglII site upstream of the initiation codon." gene nomenclature: "pLKO.1-MKL1/2 shRNA was a gift from Ron Prywes (Addgene plasmid # 27161)31. pLKO.1-MKL1/2 shRNA shows 100% similarity to rat MKL2 and 95% similarity to rat MKL1." Nucleotide blast for the Addgene plasmid (CATGGAGCTGGTGGAGAAGAA) confirms the targeted genes are Mrtfa and Mrtfb.

Annotated activities:
1. activity of Mrtfb [RNAi, cell-based assay, confocal microscopy: PMID 29335431]
   part of: regulation of modification of postsynaptic structure (occurs in glutamatergic synapse (part of cerebral cortex)) [PMID 29335431]

2. activity of Mrtfb [RNAi, cell-based assay, confocal microscopy: PMID 29335431]
   part of: regulation of modification of postsynaptic structure (occurs in glutamatergic synapse (part of hippocampal formation)) [PMID 29335431]

Gene products: Mrtfb